One subsystem of hanpo-GEM, a genome-scale metabolic model of Ogataea polymorpha: 25 reactions and 20 genes.

reaction | equation | compartment | EC | gene rule | PMID
5'-nucleotidase (CMP) | CMP + H2O → cytidine + phosphate | cytoplasm | 3.1.3.- | Hanpo2_17232 | 11934891, 23670538
5'-nucleotidase (IMP) | H2O + IMP → inosine + phosphate | cytoplasm | 3.1.3.99 | Hanpo2_16315 | 12735798
inosine phosphorylase | inosine + phosphate ⇌ alpha-D-ribose 1-phosphate(2-) + hypoxanthine | cytoplasm | 2.4.2.1 | Hanpo2_76560 | 23670538
guanosine phosphorylase | guanosine + phosphate ⇌ alpha-D-ribose 1-phosphate(2-) + guanine | cytoplasm | 2.4.2.1 | Hanpo2_76560 | 23670538
5'-nucleotidase (UMP) | H2O + UMP → phosphate + uridine | cytoplasm | 3.1.3.- | Hanpo2_17232 | 11934891, 23670538
uridine hydrolase | H2O + uridine → D-ribose + uracil | cytoplasm | 3.2.2.3 | Hanpo2_95162 | 23670538
NAD diphosphatase | H2O + NAD → AMP + 2 H+ + NMN | peroxisome | 3.6.1.22 | Hanpo2_92590 | -
NAD kinase | ATP + NAD → ADP + H+ + NADP(+) | cytoplasm | 2.7.1.23, 2.7.1.86 | Hanpo2_45822 or Hanpo2_86341 | 15978040
succinate-semialdehyde dehydrogenase (NADP) | H2O + NADP(+) + succinic semialdehyde → 2 H+ + NADPH + succinate | cytoplasm | 1.2.1.16 | Hanpo2_16609 or Hanpo2_16656 or Hanpo2_16764 | 11031268
NAD kinase | ATP + NAD → ADP + H+ + NADP(+) | mitochondrion | 2.7.1.23, 2.7.1.86 | Hanpo2_45822 or Hanpo2_86341 | 15978040
NAD nucleosidase nuclear | H2O + NAD → ADP-ribose + H+ + nicotinamide | nucleus | 3.5.1.- | Hanpo2_16871 or Hanpo2_17540 or Hanpo2_39664 or Hanpo2_43625 | 17482543
NAD synthase | ATP + deamido-NAD(+) + H2O + L-glutamine ⇌ AMP + diphosphate + H+ + L-glutamate + NAD | nucleus | 6.3.5.1 | Hanpo2_82221 | 12771147
NADH kinase | ATP + NADH → ADP + H+ + NADPH | cytoplasm | 2.7.1.23, 2.7.1.86 | Hanpo2_45822 or Hanpo2_86341 | 15978040
NADH kinase mitochondrial | ATP + NADH → ADP + H+ + NADPH | mitochondrion | 2.7.1.23, 2.7.1.86 | Hanpo2_45822 or Hanpo2_86341 | 15978040
NAPRtase | H+ + nicotinate + PRPP → diphosphate + nicotinic acid D-ribonucleotide | mitochondrion | 6.3.4.21 | Hanpo2_95758 | -
nicotinamide-nucleotide adenylyltransferase | ATP + H+ + NMN → diphosphate + NAD | cytoplasm | 2.7.7.1, 2.7.7.18 | Hanpo2_97583 | 15078171
nicotinamide-nucleotide adenylyltransferase | ATP + H+ + NMN → diphosphate + NAD | nucleus | 2.7.7.1, 2.7.7.18 | Hanpo2_97583 | 15078171
nicotinate-nucleotide diphosphorylase (carboxylating) | 2 H+ + PRPP + quinolinate → carbon dioxide + diphosphate + nicotinic acid D-ribonucleotide | cytoplasm | 2.4.2.19 | Hanpo2_102519 | -
nicotinate-nucleotide adenylyltransferase | ATP + H+ + nicotinic acid D-ribonucleotide → deamido-NAD(+) + diphosphate | cytoplasm | 2.7.7.1, 2.7.7.18 | Hanpo2_97583 | 15078171
NAD synthase | ATP + deamido-NAD(+) + H2O + L-glutamine → AMP + diphosphate + H+ + L-glutamate + NAD | cytoplasm | 6.3.5.1 | Hanpo2_82221 | 12771147
nicotinate-nucleotide diphosphorylase (carboxylating) | 2 H+ + PRPP + quinolinate → carbon dioxide + diphosphate + nicotinic acid D-ribonucleotide | mitochondrion | 2.4.2.19 | Hanpo2_102519 | -
purine-nucleoside phosphorylase | nicotinamide ribose + phosphate → alpha-D-ribose 1-phosphate(2-) + H+ + nicotinamide | cytoplasm | 2.4.2.1, 2.4.2.28, 3.2.2.3 | Hanpo2_95162 and Hanpo2_15059 and Hanpo2_76560 | 17482543
nicotinamidase | H2O + nicotinamide → ammonium + nicotinate | cytoplasm | 3.5.1.19 | Hanpo2_98306 | -
NAPRtase | H+ + nicotinate + PRPP → diphosphate + nicotinic acid D-ribonucleotide | cytoplasm | 6.3.4.21 | Hanpo2_95758 | -
guanosine phosphorylase | guanosine + phosphate ⇌ alpha-D-ribose 1-phosphate(2-) + guanine | mitochondrion | 2.4.2.1 | Hanpo2_76560 | 23670538

Subsystem: Nicotinate and nicotinamide metabolism